NAD(P) transhydrogenase, mitochondrial (gene NNT, UniProt Q13423, HMDBP00911, locus 5p12); also called Nicotinamide nucleotide transhydrogenase, Pyridine nucleotide transhydrogenase

Organism: Homo sapiens
EC: 7.1.1.1
Location: Mitochondrion inner membrane; Multi-pass membrane protein; Matrix side (Potential)
General function: Involved in oxidoreductase activity
Specific function: The transhydrogenation between NADH and NADP is coupled to respiration and ATP hydrolysis and functions as a proton pump across the membrane. May play a role in reactive oxygen species (ROS) detoxification in the adrenal gland.
Domains: AlaDh_PNT_C (PF01262), AlaDh_PNT_N (PF05222), PNTB (PF02233), DUF3814 (PF12769)

Reactions
reaction R00112 (experimental data)

Associated metabolites
NADP; NAD; NADH; NADPH

Pathways
Nicotinate and nicotinamide metabolism (map00760); Nicotinate and nicotinamide metabolism (map00760)

Gene Ontology
Biological process: small molecule metabolic process; tricarboxylic acid cycle; reactive oxygen species metabolic process
Cellular component: integral to membrane; mitochondrial respiratory chain
Function: binding; catalytic activity; oxidoreductase activity; oxidoreductase activity, acting on nadh or nadph; nad(p)+ transhydrogenase activity; oxidoreductase activity, acting on nadh or nadph, nad or nadp as acceptor; nad(p)+ transhydrogenase (ab-specific) activity
Molecular function: NAD binding; NADP binding; NAD(P)+ transhydrogenase (AB-specific) activity; NAD(P)+ transhydrogenase (B-specific) activity
Process: metabolic process; oxidation reduction; establishment of localization; transport; hydrogen transport; proton transport

References
PMID 15489334, PMID 19608861, PMID 17974005, PMID 9524818, PMID 8616157, PMID 10673423